formylaspartate deformylase
Rhea reaction RHEA:22040

Enzyme classification: EC 3.5.1.8, formylaspartate deformylase
Equation: N-formyl-L-aspartate + H2O = L-aspartate + formate
Left side:
- N-formyl-L-aspartate [N-formyl-L-aspartate(2−)]: CHEBI:16923; formula C5H5NO5, charge -2; SMILES O=CN[C@@H](CC(=O)[O-])C(=O)[O-]
- H2O [water]: CHEBI:15377; formula H2O, charge 0; SMILES O
Right side:
- L-aspartate [L-aspartate(1−)]: CHEBI:29991; formula C4H6NO4, charge -1; SMILES [NH3+][C@@H](CC(=O)[O-])C(=O)[O-]
- formate: CHEBI:15740; formula CHO2, charge -1; SMILES O=C[O-]
Reaction SMILES (left to right): [H]C(=O)N[C@@H](CC(=O)[O-])C(=O)[O-].[H]O[H]>>[NH3+][C@@H](CC(=O)[O-])C(=O)[O-].[H]C(=O)[O-]
Status: approved, chemically balanced.
Gene Ontology function: GO:0047902 formylaspartate deformylase activity
Cross-references: MetaCyc FORMYLASPARTATE-DEFORMYLASE-RXN; KEGG R00526
Specific form of: an N-acyl-L-aspartate + H2O = a carboxylate + L-aspartate (RHEA:10872)

Literature: PMID:13449063
